HLA-C: innate immunity interactions
Curated in InnateDB. Organism: Homo sapiens.

ADRB2 interacts with HLA-C (physical association). coimmunoprecipitation, epithelial cell, embryonic kidney cell line, PMID 23798571; affinity chromatography technology, PMID 23798571
Complex of 3 interactors (physical association). surface plasmon resonance, PMID 16141329
Complex of 3 interactors (physical interaction). fluorescence polarization spectroscopy, PMID 19858347
Complex of 3 interactors (physical interaction). pull down, PMID 8692965; pull down, PMID 9768753; fluorescence polarization spectroscopy, PMID 19858347
Complex of 3 interactors (physical interaction). pull down, PMID 9768753; pull down, PMID 11163076; pull down, PMID 12454284; fluorescence polarization spectroscopy, PMID 19858347